# BC200 (brain cytoplasmic RNA 1)

Organism: Homo sapiens
Source: OmniPath curated lncRNA targets

Targets, direction not stated (3):
- PABPC1 (poly(A) binding protein cytoplasmic 1): lncrnadb; PMID 12162957
- SRP14 (signal recognition particle 14): lncrnadb; PMID 9605471
- SRP9 (signal recognition particle 9): lncrnadb; PMID 9605471
